Relations of Homo sapiens NGEF in PhosphoSitePlus, through Pathway Commons

NGEF has its phosphorylation controlled by AKT1 [PMID 24275569, 34711817].